Sisomicin sulfate (JAN/USP)
KEGG drug D02181
Also called: Siseptin (TN)

Properties
  Formula: (C19H37N5O7)2. 5H2SO4
  Exact mass: 1384.3755
  Mol weight: 1385.46

Efficacy
  Antibacterial, Protein biosynthesis inhibitor

Targets
  30S ribosomal subunit

Pathways of the targets
  Ribosome (ko03010)

Interactions
  Drug interaction

Class
  Antibacterial
  DG01447  Aminoglycoside antibiotic

Classification
  Anatomical Therapeutic Chemical (ATC) classification > J ANTIINFECTIVES FOR SYSTEMIC USE > J01 ANTIBACTERIALS FOR SYSTEMIC USE > J01G AMINOGLYCOSIDE ANTIBACTERIALS > J01GB Other aminoglycosides > J01GB08 Sisomicin
  Drug groups > Antibacterial > DG01447  Aminoglycoside antibiotic > DG00610  Sisomicin
  Antimicrobials > Antibacterials > Protein biosynthesis inhibitor > Aminoglycoside

Comment
  ATC code: J01GB08
  Chemical structure group: DG00610

Cross-references
  CAS: 53179-09-2
  PubChem: 7849241
  LigandBox: D02181
  J-GLOBAL: J365.084G
